A drug

Properties:
Formula: C22H23NO7. HCl. xH2O

Efficacy:
Antitussive

Name of this drug: Noscapine hydrochloride hydrate (JP18)
KEGG drug D02172

Classification:
Anatomical Therapeutic Chemical (ATC) classification > R RESPIRATORY SYSTEM > R05 COUGH AND COLD PREPARATIONS > R05D COUGH SUPPRESSANTS, EXCL. COMBINATIONS WITH EXPECTORANTS > R05DA Opium alkaloids and derivatives > R05DA07 Noscapine
Risk category of Japanese OTC drugs > Third-class OTC drugs > Inorganic and organic chemicals > Noscapine
Drugs listed in the Japanese Pharmacopoeia > Chemicals

Comment:
Isoquinoline Alkaloids: Phthalideisoquinoline
Opium alkaloid
ATC code: R05DA07
Chemical structure group: DG01077

Cross-references:
PubChem: 7849233
LigandBox: D02172
